EC 1.13.11.63, beta-carotene 15,15'-monooxygenase (SABIO-RK enzyme)
Other names: beta-carotene:oxygen 15,15'-oxidoreductase (bond-cleaving); beta-carotene 15,15'-dioxygenase, carotene dioxygenase; carotene 15,15'-dioxygenase
Class: Oxidoreductases > Acting on single donors with incorporation of molecular oxygen > With incorporation of two atoms of oxygen

Reactions measured:
- O2 + beta-Carotene <-> 2 all-trans-Retinal
- O2 + beta-Cryptoxanthin <-> all-trans-Retinal + 3-Hydroxyretinal